A compound

Properties:
Formula: C20H29NO2
Exact mass: 315.2198
Mol weight: 315.45

Pathways:
Opioid analgesics (map07039)

This compound is Bremazocine.
KEGG compound C11791

Cross-references:
CAS: 75684-07-0
PubChem: 13955
ChEBI: 3171
NIKKAJI: J18.646E
